arsenate reduction (respiratory)

Source: MetaCyc pathway diagram

Processes:
1. H2O + arsenite + A => A(H2) + arsenate + H+
   catalysed by: respiratory arsenate reductase (ArrA, ArrB); respiratory arsenate reductase (ArrB, ArrA) (needs or is activated by Zn2+ [outer membrane-bounded periplasmic space], an iron-sulfur cluster [outer membrane-bounded periplasmic space], Mo2+ [outer membrane-bounded periplasmic space])

Identifier: PWY-4601
